Class: enzyme

Ligands:
- MELK-TI (inhibitor, inhibition; pIC50 6.1; human; PMID 25589925)
- compound 15b [PMID: 18334293] (inhibitor, inhibition; pIC50 8.1; human; PMID 18334293)
- compound 27 [PMID: 18337095] (inhibitor, inhibition; pIC50 8.0; human; PMID 18337095)

Target: calcium/calmodulin-dependent protein kinase II delta subunit
Family: CAMK2 family
Genes: human CAMK2D; mouse Camk2d; rat Camk2d